Mechanisms through which berberine treats breast cancer involve modulation of the XRCC1 enzyme in BER
Utilization of natural products in diverse pathogeneses of diseases associated with single or double DNA strand damage repair. Jiali Liang, et al. Chin Med. 2025;20(NA). PMC11974029, F1

Mechanisms through which berberine treats breast cancer involve modulation of the XRCC1 enzyme in BER. Berberine can activate a cascade of transcription factors via AMPK signaling pathway, leading to upregulation of XRCC1 gene expression. Additionally, it facilitates the role of XRCC1 in the repair process by means of NF-κB signaling pathway. Furthermore, it indirectly enhances XRCC1 activity by mitigating oxidative stress-induced DNA damage

Candidate Homo sapiens genes, from OCR of the figure and alias matching: OGG1, XRCC1, PCNA, FEN1
